Polypeptide chain elongation in Paramagnetospirillum magneticum (strain ATCC 700264 / AMB-1) (Magnetospirillum magneticum)

Class: Protein biosynthesis

Member: Elongation factor P, gene efp (amb1285), UniProt Q2W7T6
  Location: Cytoplasm
  Function: Involved in peptide bond synthesis. Stimulates efficient translation and peptide-bond synthesis on native or reconstituted 70S ribosomes in vitro. Probably functions indirectly by altering the affinity of the ribosome for aminoacyl-tRNA, thus increasing their reactivity as acceptors for peptidyl transferase.
  Evidence for the pathway: by sequence model
